One subsystem of Curated model of A. baumannii ATCC 19606 (BioModels MODEL2406250008), a genome-scale metabolic model of Acinetobacter baumannii ATCC 19606 = CIP 70.34 = JCM 6841: 43 reactions and 15 genes.

1. Glyoxylate:proton symporter
   Glyoxylate [cytoplasm] + H+ [cytoplasm] → External Glyoxylate [extracellular] + External H+ [extracellular]
   Genes: PROKKA_03730

2. Pyruvate:proton symporter
   External Pyruvate [extracellular] + External H+ [extracellular] → Pyruvate [cytoplasm] + H+ [cytoplasm]
   Genes: PROKKA_03730

3. D-Glucose 1-phosphate:proton symporter
   External D-Glucose 1-phosphate [extracellular] + External H+ [extracellular] → D-Glucose 1-phosphate [cytoplasm] + H+ [cytoplasm]
   Genes: PROKKA_03237 or PROKKA_02793

4. 2-Oxobutanoate:proton symporter
   External 2-Oxobutanoate [extracellular] + External H+ [extracellular] → 2-Oxobutanoate [cytoplasm] + H+ [cytoplasm]
   Genes: PROKKA_03730

5. Glycerol:proton symporter
   External Glycerol [extracellular] + External H+ [extracellular] → Glycerol [cytoplasm] + H+ [cytoplasm]
   Genes: PROKKA_01396

6. myo-Inositol:proton symporter
   External myo-Inositol [extracellular] + External H+ [extracellular] → myo-Inositol [cytoplasm] + H+ [cytoplasm]

7. Propanoate:proton symporter
   External Propanoate [extracellular] + External H+ [extracellular] → Propanoate [cytoplasm] + H+ [cytoplasm]
   Genes: PROKKA_03730

8. Acetoacetate:proton symporter
   External Acetoacetate [extracellular] + External H+ [extracellular] → Acetoacetate [cytoplasm] + H+ [cytoplasm]
   Genes: PROKKA_03730

9. Inosine:proton symporter
   External Inosine [extracellular] + External H+ [extracellular] → Inosine [cytoplasm] + H+ [cytoplasm]
   Genes: PROKKA_00205

10. D-Glucosamine:proton symporter
   External D-Glucosamine [extracellular] + External H+ [extracellular] → D-Glucosamine [cytoplasm] + H+ [cytoplasm]
   Genes: PROKKA_03237 or PROKKA_02793

11. D-Aspartate:proton symporter
   External D-Aspartate [extracellular] + External H+ [extracellular] → D-Aspartate [cytoplasm] + H+ [cytoplasm]
   Genes: PROKKA_03730

12. Tyramine:proton symporter
   External Tyramine [extracellular] + External H+ [extracellular] → Tyramine [cytoplasm] + H+ [cytoplasm]

13. (R)-Malate:proton symporter
   External (R)-Malate [extracellular] + External H+ [extracellular] → (R)-Malate [cytoplasm] + H+ [cytoplasm]
   Genes: PROKKA_03730

14. meso-Tartaric acid:proton symporter
   External meso-Tartaric acid [extracellular] + External H+ [extracellular] → meso-Tartaric acid [cytoplasm] + H+ [cytoplasm]
   Genes: PROKKA_03730

15. N-Acetyl-L-glutamate:proton symporter
   External N-Acetyl-L-glutamate [extracellular] + External H+ [extracellular] → N-Acetyl-L-glutamate [cytoplasm] + H+ [cytoplasm]

16. N-Acetyl-D-mannosamine:proton symporter
   External N-Acetyl-D-mannosamine [extracellular] + External H+ [extracellular] → N-Acetyl-D-mannosamine [cytoplasm] + H+ [cytoplasm]
   Genes: PROKKA_03237 or PROKKA_02793

17. Alpha-D-Glucose 6-phosphate:proton symporter
   External alpha-D-Glucose 6-phosphate [extracellular] + External H+ [extracellular] → alpha-D-Glucose 6-phosphate [cytoplasm] + H+ [cytoplasm]
   Genes: PROKKA_03237 or PROKKA_02793

18. Diacetyl:proton symporter
   External Diacetyl [extracellular] + External H+ [extracellular] → Diacetyl [cytoplasm] + H+ [cytoplasm]

19. (R,R)-Tartaric acid:proton symporter
   External (R,R)-Tartaric acid [extracellular] + External H+ [extracellular] → (R,R)-Tartaric acid [cytoplasm] + H+ [cytoplasm]
   Genes: PROKKA_03730

20. Decanoate:proton symporter
   External Decanoic acid [extracellular] + External H+ [extracellular] → Decanoic acid [cytoplasm] + H+ [cytoplasm]
   Genes: PROKKA_02946

21. (R,R)-Butane-2,3-diol:proton symporter
   External (R,R)-Butane-2,3-diol [extracellular] + External H+ [extracellular] → (R,R)-Butane-2,3-diol [cytoplasm] + H+ [cytoplasm]

22. Phenethylamine:proton symporter
   External Phenethylamine [extracellular] + External H+ [extracellular] → Phenethylamine [cytoplasm] + H+ [cytoplasm]

23. beta-D-Fructose 6-phosphate:proton symporter
   External beta-D-Fructose 6-phosphate [extracellular] + External H+ [extracellular] → beta-D-Fructose 6-phosphate [cytoplasm] + H+ [cytoplasm]
   Genes: PROKKA_03237 or PROKKA_02793

24. 2-Hydroxybutyrate:proton symporter
   External 2-Hydroxybutanoate [extracellular] + External H+ [extracellular] → 2-Hydroxybutanoate [cytoplasm] + H+ [cytoplasm]
   Genes: PROKKA_03730

25. D-Galactarate:proton symporter
   External D-Galactarate [extracellular] + External H+ [extracellular] → D-Galactarate [cytoplasm] + H+ [cytoplasm]
   Genes: PROKKA_03730

26. 2-Methylmaleate:proton symporter
   External 2-Methylmaleate [extracellular] + External H+ [extracellular] → 2-Methylmaleate [cytoplasm] + H+ [cytoplasm]
   Genes: PROKKA_03730

27. Citramalate:proton symporter
   External (S)-Citramalate [extracellular] + External H+ [extracellular] → (S)-Citramalate [cytoplasm] + H+ [cytoplasm]
   Genes: PROKKA_03730

28. 2-Oxovalerate:proton symporter
   External 2-Oxovaleric acid [extracellular] + External H+ [extracellular] ⇌ 2-Oxovaleric acid [cytoplasm] + H+ [cytoplasm]
   Genes: PROKKA_03730

29. Quinate:proton symporter
   External Quinate [extracellular] + External H+ [extracellular] ⇌ Quinate [cytoplasm] + H+ [cytoplasm]
   Genes: PROKKA_03730

30. Hydroxy-L-Proline:proton symporter
   External Hydroxyproline [extracellular] + External H+ [extracellular] → Hydroxyproline [cytoplasm] + H+ [cytoplasm]
   Genes: PROKKA_03730

31. L-Pyroglutamic Acid:proton symporter
   External L-Pyroglutamic acid [extracellular] + External H+ [extracellular] → L-Pyroglutamic acid [cytoplasm] + H+ [cytoplasm]
   Genes: PROKKA_03730

32. Thiamine:proton symporter
   External Thiamine [extracellular] + External H+ [extracellular] → Thiamin monophosphate [cytoplasm] + H+ [cytoplasm]
   Genes: PROKKA_03230

33. 4-Hydroxybenzoate permease
   4-Hydroxybenzoate [cytoplasm] ⇌ External 4-Hydroxybenzoate [extracellular]
   Genes: PROKKA_00808 and PROKKA_00810

34. Malonate permease
   External Malonate [extracellular] → Malonate [cytoplasm]
   Genes: PROKKA_03246 and PROKKA_03247

35. D-Glucarate:D-Galactarate symporter
   External D-Glucarate [extracellular] + External D-Galactarate [extracellular] → D-Glucarate [cytoplasm] + D-Galactarate [cytoplasm]
   Genes: PROKKA_03326

36. Non-growth maintenance ATPM
   ATP + H2O → ADP + Orthophosphate  (cytoplasm)

37. AMP transporter
   External AMP [extracellular] → AMP [cytoplasm]
   Genes: PROKKA_00205

38. AMP:cytosine symporter
   External AMP [extracellular] + External DNA cytosine [extracellular] → AMP [cytoplasm] + DNA cytosine [cytoplasm]
   Genes: PROKKA_03160 or PROKKA_03702

39. Heme ABC exporter
   Heme [cytoplasm] + ATP [cytoplasm] → ADP [cytoplasm] + Orthophosphate [cytoplasm] + External Heme [extracellular]
   Genes: PROKKA_00960

40. GMP transporter
   External GMP [extracellular] → GMP [cytoplasm]
   Genes: PROKKA_00205

41. GMP:cytosine symporter
   External GMP [extracellular] + External DNA cytosine [extracellular] → GMP [cytoplasm] + DNA cytosine [cytoplasm]
   Genes: PROKKA_03160 or PROKKA_03702

42. HYXN transporter
   External HYXN [extracellular] → Hypoxanthine [cytoplasm]
   Genes: PROKKA_00205

43. HYXN:cytosine symporter
   External HYXN [extracellular] + External DNA cytosine [extracellular] → Hypoxanthine [cytoplasm] + DNA cytosine [cytoplasm]
   Genes: PROKKA_03160 or PROKKA_03702

Subsystem: Transport